4933430I17Rik: innate immunity interactions
Curated in InnateDB. Organism: Mus musculus.

- Stat4 interacts with 4933430I17Rik (transcriptional regulation; 4933430I17Rik dna). chromatin immunoprecipitation array, CD4-positive helper T cell, PMID 19710469